CLN3: innate immunity interactions
Curated in InnateDB. Organism: Homo sapiens.

- FADS2 interacts with CLN3 (physical association). coimmunoprecipitation, epithelial cell, neuroblastoma cell line, PMID 23464991; affinity chromatography technology, PMID 23464991